Pathway: protoporphyrin-IX biosynthesis
Organism: Brucella anthropi (strain ATCC 49188 / DSM 6882 / CCUG 24695 / JCM 21032 / LMG 3331 / NBRC 15819 / NCTC 12168 / Alc 37) (Ochrobactrum anthropi)

Class: Porphyrin-containing compound metabolism

Sub-pathway: coproporphyrinogen-III from 5-aminolevulinate
Step 2 of 4: Porphobilinogen deaminase, gene hemC (Oant_0975), UniProt A6WXJ2, EC 2.5.1.61
  4 porphobilinogen + H2O = hydroxymethylbilane + 4 NH4(+) [RHEA:13185]
  Cofactors: dipyrromethane
  Function: Tetrapolymerization of the monopyrrole PBG into the hydroxymethylbilane pre-uroporphyrinogen in several discrete steps.
  Evidence for the pathway: by sequence model
Step 4 of 4: Uroporphyrinogen decarboxylase, gene hemE (Oant_0854), UniProt A6WX72, EC 4.1.1.37
  uroporphyrinogen III + 4 H(+) = coproporphyrinogen III + 4 CO2 [RHEA:19865]
  Location: Cytoplasm
  Evidence for the pathway: by sequence model

Sub-pathway: protoporphyrinogen-IX from coproporphyrinogen-III (O2 route)
Step 1 of 1: Oxygen-dependent coproporphyrinogen-III oxidase, gene hemF (Oant_1616), UniProt A6WZC8, EC 1.3.3.3
  coproporphyrinogen III + O2 + 2 H(+) = protoporphyrinogen IX + 2 CO2 + 2 H2O [RHEA:18257]
  Cofactors: a divalent metal cation
  Location: Cytoplasm
  Function: Involved in the heme biosynthesis. Catalyzes the aerobic oxidative decarboxylation of propionate groups of rings A and B of coproporphyrinogen-III to yield the vinyl groups in protoporphyrinogen-IX.
  Evidence for the pathway: by sequence model
